Ortholog: D-glycero-alpha-D-manno-heptose 1-phosphate guanylyltransferase
KEGG ortholog K15669
Symbol: hddC
EC: 2.7.7.71

Reactions catalysed:
- D-glycero-alpha-D-manno-Heptose 1-phosphate + GTP <=> GDP-D-glycero-alpha-D-manno-heptose + Diphosphate (R09772)

Pathways:
- O-Antigen nucleotide sugar biosynthesis (map00541)
- Metabolic pathways (map01100)
- Biosynthesis of nucleotide sugars (map01250)

Modules:
- GDP-DDmanHep biosynthesis, sedoheptulose-7P => GDP-DDmanHep (M01028)

Functional classification:
- Enzymes > 2. Transferases > 2.7  Transferring phosphorus-containing groups > 2.7.7  Nucleotidyltransferases > 2.7.7.71  D-glycero-alpha-D-manno-heptose 1-phosphate guanylyltransferase

Genes in model organisms:
- Synechocystis sp. PCC 6803: slr0007

Cross-references:
- COG: COG1208

References:
- Karlyshev AV et al. Analysis of Campylobacter jejuni capsular loci reveals multiple mechanisms for the generation of structural diversity and the ability to form complex heptoses. Mol Microbiol 55:90-103 (2005) doi:10.1111/j.1365-2958.2004.04374.x
